Organism: Encephalitozoon cuniculi (strain GB-M1) (Microsporidian parasite)

Member: Iron sulfur cluster assembly protein 1, gene ISU1 (ECU01_0510), UniProt Q8SSM2
  Cofactors: [2Fe-2S] cluster
  Location: Mitosome matrix
  Function: Scaffold protein for the de novo synthesis of iron-sulfur (Fe-S) clusters within mitosomes, which is required for maturation of both [2Fe-2S] and [4Fe-4S] proteins (PubMed:18311129). First, a [2Fe-2S] cluster is transiently assembled on the scaffold protein ISU1. In a second step, the cluster is released from ISU1, transferred to a glutaredoxin, followed by the formation of [2Fe-2S] proteins, the synthesis of [4Fe-4S] clusters and their target-specific insertion into the recipient apoproteins. Cluster assembly on ISU1 depends on the function of the cysteine desulfurase complex NFS1-ISD11, which serves as the sulfur donor for cluster synthesis, the iron-binding protein frataxin as the putative iron donor, and the electron transfer chain comprised of ferredoxin reductase and ferredoxin, which receive their electrons from NADH (By similarity).
  Evidence for the pathway: by similarity

Pathway: iron-sulfur cluster biosynthesis (cofactor biosynthesis) in Encephalitozoon cuniculi (strain GB-M1) (Microsporidian parasite).
